Organism: Homo sapiens

Ligands in cell-cell communication lists:
AGT (Angiotensinogen): listed by Baccin 2019 (via LIANA), CellChatDB v2, CellPhoneDB (via LIANA), CellPhoneDB v5, CellTalkDB, ConnectomeDB2025, Guide to Pharmacology (via LIANA), HPMR (via LIANA), ICELLNET v2, LIANA consensus, LRdb, NicheNet v1, NicheNet v2, OmniPath ligrecextra, Pavlicev 2017, Ramilowski 2015, connectomeDB2020, iTALK; AGT signalling; secreted signaling; Signaling by Angiotensinogen; ligand-receptor; secreted ligand; literature supported; stimulation; PMID 20606419, 15930094, 9797979, 17138938, 8315512, 8185599, 21464395, 2775266, 7850406, 8242249, 37540598, 21542804, 31899086, 29967536
TIMP3 (Metalloproteinase inhibitor 3): listed by Baccin 2019 (via LIANA), CellTalkDB, Cellinker (via LIANA), ConnectomeDB2025, ICELLNET v2, LIANA consensus, LRdb, NicheNet v2, OmniPath ligrecextra, Ramilowski 2015, connectomeDB2020, iTALK; secreted ligand; literature supported; PMID 18344519
GNAI2 (Guanine nucleotide-binding protein G(i) subunit alpha-2): listed by Baccin 2019 (via LIANA), CellTalkDB, Cellinker (via LIANA), LIANA consensus, LRdb, OmniPath ligrecextra, Ramilowski 2015, connectomeDB2020, iTALK; plasma membrane ligand; literature supported; PMID 26198319, 32196115, 8663053, 11055978
ACE (Angiotensin-converting enzyme): listed by Baccin 2019 (via LIANA), CellTalkDB, LIANA consensus, LRdb, NicheNet v2, OmniPath ligrecextra, Ramilowski 2015, iTALK; literature supported; PMID 26198319, 32196115, 11459796
(-)-Morphine: listed by MetaLinksDB; metabolite binding; score 382
2-Arachidonyl Glycerol ether: listed by MetaLinksDB; metabolite binding; score 205
ANXA1 (Annexin A1): listed by NicheNet v1; predicted
APLN (Apelin): listed by NicheNet v1; predicted
APP (Amyloid-beta precursor protein): listed by NicheNet v1; predicted
Acetaldehyde: listed by MetaLinksDB; metabolite binding; score 322
Acetylcholine: listed by MetaLinksDB; metabolite activation; score 921
Adenosine: listed by MetaLinksDB; metabolite binding; score 921
Alfentanil: listed by MetaLinksDB; metabolite binding; score 273
Amitriptyline: listed by MetaLinksDB; metabolite binding; score 286
Amoxapine: listed by MetaLinksDB; metabolite binding; score 214
Amphetamine: listed by MetaLinksDB; metabolite binding; score 275
Anandamide: listed by MetaLinksDB; metabolite binding; score 211
C3 (Complement C3): listed by NicheNet v1; predicted
C5 (Complement C5): listed by NicheNet v1; predicted
CCL19 (C-C motif chemokine 19): listed by NicheNet v1; predicted
CCL20 (C-C motif chemokine 20): listed by NicheNet v1; predicted
CCL21 (C-C motif chemokine 21): listed by NicheNet v1; predicted
CCL25 (C-C motif chemokine 25): listed by NicheNet v1; predicted
CCL27 (C-C motif chemokine 27): listed by NicheNet v1; predicted
CCL28 (C-C motif chemokine 28): listed by NicheNet v1; predicted
CCL5 (C-C motif chemokine 5): listed by NicheNet v1; predicted
CORT (Cortistatin): listed by NicheNet v1; predicted
CXCL10 (C-X-C motif chemokine 10): listed by NicheNet v1; predicted
CXCL11 (C-X-C motif chemokine 11): listed by NicheNet v1; predicted
CXCL12 (Stromal cell-derived factor 1): listed by NicheNet v1; predicted
CXCL13 (C-X-C motif chemokine 13): listed by NicheNet v1; predicted
CXCL16 (C-X-C motif chemokine 16): listed by NicheNet v1; predicted
CXCL2 (C-X-C motif chemokine 2): listed by NicheNet v1; predicted
CXCL3 (C-X-C motif chemokine 3): listed by NicheNet v1; predicted
CXCL5 (C-X-C motif chemokine 5): listed by NicheNet v1; predicted
CXCL6 (C-X-C motif chemokine 6): listed by NicheNet v1; predicted
CXCL9 (C-X-C motif chemokine 9): listed by NicheNet v1; predicted
Carvedilol: listed by MetaLinksDB; metabolite binding; score 375
Chlorpromazine: listed by MetaLinksDB; metabolite binding; score 267
Ciprofloxacin: listed by MetaLinksDB; metabolite binding; score 282
Clenbuterol: listed by MetaLinksDB; metabolite binding; score 276
Cyclohexylamine: listed by MetaLinksDB; metabolite binding; score 307
D-Mannose: listed by MetaLinksDB; metabolite binding; score 322
Desipramine: listed by MetaLinksDB; metabolite binding; score 280
Dopamine: listed by MetaLinksDB; metabolite binding; score 925
GAL (Galanin peptides): listed by NicheNet v1; predicted
GNAI3 (Guanine nucleotide-binding protein G(i) subunit alpha-3): listed by Cellinker (via LIANA)
Glycine: listed by MetaLinksDB; metabolite binding; score 338
Guanosine diphosphate: listed by MetaLinksDB; metabolite binding; score 900
HEBP1 (Heme-binding protein 1): listed by NicheNet v1; predicted
Histamine: listed by MetaLinksDB; metabolite binding; score 935; metabolite activation
INSL5 (Insulin-like peptide INSL5): listed by NicheNet v1; predicted
KNG1 (Kininogen-1): listed by NicheNet v1; predicted
MG(0:0/20:4(5Z,8Z,11Z,14Z)/0:0): listed by MetaLinksDB; metabolite binding; score 910
NMS (Neuromedin-S): listed by NicheNet v1; predicted
NMU (Neuromedin-U): listed by NicheNet v1; predicted
NPB (Neuropeptide B): listed by NicheNet v1; predicted
NPW (Neuropeptide W): listed by NicheNet v1; predicted
NPY (Pro-neuropeptide Y): listed by NicheNet v1; predicted
Norepinephrine: listed by MetaLinksDB; metabolite binding; score 932
Nortriptyline: listed by MetaLinksDB; metabolite binding; score 286
Oxymetazoline: listed by MetaLinksDB; metabolite binding; score 270
PA(16:0/16:0): listed by MetaLinksDB; metabolite binding; score 322
PDYN (Proenkephalin-B): listed by NicheNet v1; predicted
PE(16:0/16:0): listed by MetaLinksDB; metabolite binding; score 322
PENK (Proenkephalin-A): listed by NicheNet v1; predicted
PF4 (Platelet factor 4): listed by NicheNet v1; predicted
PIK3CB (Phosphatidylinositol 4,5-bisphosphate 3-kinase catalytic subunit beta isoform): listed by NicheNet v1; predicted
PMCH (Pro-MCH): listed by NicheNet v1; predicted
PNOC (Prepronociceptin): listed by NicheNet v1; predicted
POMC (Pro-opiomelanocortin): listed by NicheNet v1; predicted
PPBP (Platelet basic protein): listed by NicheNet v1; predicted
PPY (Pancreatic polypeptide prohormone): listed by NicheNet v1; predicted
PYY (Peptide YY): listed by NicheNet v1; predicted
Palmitic acid: listed by MetaLinksDB; metabolite binding; score 467; metabolite activation
Polyoxyethylene 40 monostearate: listed by MetaLinksDB; metabolite binding; score 287
Prazosin: listed by MetaLinksDB; metabolite binding; score 366
Prostaglandin E1: listed by MetaLinksDB; metabolite binding; score 271
Prostaglandin E2: listed by MetaLinksDB; metabolite binding; score 928
RLN3 (Relaxin-3): listed by NicheNet v1; predicted
Retinal: listed by MetaLinksDB; metabolite binding; score 322
SAA1 (Serum amyloid A-1 protein): listed by NicheNet v1; predicted
SST (Somatostatin): listed by NicheNet v1; predicted
Serotonin: listed by MetaLinksDB; metabolite binding; score 928
Tamsulosin: listed by MetaLinksDB; metabolite binding; score 325
Thioproperazine: listed by MetaLinksDB; metabolite binding; score 275
Thymidine: listed by MetaLinksDB; metabolite binding; score 316
Trazodone: listed by MetaLinksDB; metabolite binding; score 209
Trehalose: listed by MetaLinksDB; metabolite binding; score 322
Valsartan: listed by MetaLinksDB; metabolite binding; score 904; metabolite inhibition; metabolite activation
beta-Ionone: listed by MetaLinksDB; metabolite binding; score 322

Receptor: AGTR2
Protein name: Type-2 angiotensin II receptor